Ortholog: DNA repair protein RadD
KEGG ortholog K19789
Symbol: radD

Functional classification:
* KEGG Orthology (KO) > Brite Hierarchies > Protein families: genetic information processing > DNA repair and recombination proteins
* DNA repair and recombination proteins > Prokaryotic type > DSBR (double strand breaks repair) > HR (homologous recombination) > Other HR factor

Genes in model organisms:
* Escherichia coli K-12 MG1655: radD

Cross-references:
* COG: COG1061

References:
* Chen SH et al. Escherichia coli radD (yejH) gene: a novel function involved in radiation resistance and double-strand break repair. Mol Microbiol 95:754-68 (2015) doi:10.1111/mmi.12885
